# Dasolampanel etibutil tosylate (USAN)
KEGG drug D10109

[Properties]
- Formula: C23H32ClN5O3. C7H8O3S
- Exact mass: 633.2388
- Mol weight: 634.19

[Efficacy]
- Pain relief, AMPA receptor antagonist, Kainate receptor antagonist

[Pathways of the targets]
- Neuroactive ligand-receptor interaction (hsa04080)
- Glutamatergic synapse (hsa04724)
- Dopaminergic synapse (hsa04728)

[Classification]
- Target-based classification of drugs > Ion channels > Ligand-gated ion channels > Glutamate (ionotropic), non-NMDA > GRIA
- Target-based classification of drugs > Ion channels > Ligand-gated ion channels > Glutamate (ionotropic), non-NMDA > GRIK

[Comment]
- Treatment of chronic pain

[Cross-references]
- CAS: 503291-53-0
- PubChem: 135626827
- LigandBox: D10109
